Organism: Oryza sativa

Steps in order:

Step 1: Branched-chain amino acid aminotransferase
2OG + L-Val → KIV + L-Glu
Location: cytosol
Enzyme or catalyst: branched-chain-amino-acid transaminase, branched-chain-amino-acid:2-oxoglutarate transaminase activity (EC 2.6.1.42)
L-valine is converted to 2-keto-isovalerate by enzymatic activity of branched-chain amino acid aminotransferase.
Where:
  2OG = 2-oxoglutarate(2-)
  L-Val = L-valine zwitterion
  KIV = 3-methyl-2-oxobutanoate
  L-Glu = L-glutamate(1-)
  branched-chain-amino-acid transaminase = any of aminotransferase domain containing protein (LOC_OS10G40200.1), aminotransferase domain containing protein (LOC_OS05G48450.1) (Os05g0558400), aminotransferase domain containing protein (LOC_OS04G47190.1) (Os04g0559400), aminotransferase domain containing protein (LOC_OS03G01600.1) (Os03g0106400), aminotransferase domain containing protein (LOC_OS02G17330.1) (LOC_Os10g40200), aminotransferase (LOC_OS03G24460.1)
Follows, from another pathway: dihydroxy-acid dehydratase
Leads to: step 2

Step 2: 3-methyl-2-oxobutanoate hydroxymethyltransferase
5,10-methylene-THF + KIV + H2O → 2-dehydropantoate + THF
Location: cytosol
Enzyme or catalyst: 3-methyl-2-oxobutanoate hydroxymethyltransferase, 3-methyl-2-oxobutanoate hydroxymethyltransferase activity (EC 2.1.2.11)
2-keto-isovalerate is converted to 2-dehydropantoate by enzymatic activity of 3-methyl-2-oxobutanate hydroxymethyltransferase.
Where:
  5,10-methylene-THF = (6R)-5,10-methylenetetrahydrofolic acid
  2-dehydropantoate = 2-dehydropantoic acid
  THF = (6S)-5,6,7,8-tetrahydrofolate(2-)
  3-methyl-2-oxobutanoate hydroxymethyltransferase = any of 3-methyl-2-oxobutanoate hydroxymethyltransferase (LOC_OS01G12560.1) (KPHMT1), 3-methyl-2-oxobutanoate hydroxymethyltransferase (LOC_OS01G12570.1) (KPHMT2)
Leads to: step 3

Step 3: 2-dehydropantoate 2-reductase
2-dehydropantoate + NADPH + H+ → L-pantoate + NADP+
Location: cytosol
Enzyme or catalyst: 2-dehydropantoate 2-reductase, 2-dehydropantoate 2-reductase activity (EC 1.1.1.169)
2-dehydropantoate is converted to L-pantoate by enzymatic activity of 2-dehydropantoate 2-reductase.
Where:
  L-pantoate = (R)-pantoate
  2-dehydropantoate 2-reductase = any of expressed protein (LOC_OS08G16570.1), glycerol-3-phosphate dehydrogenase (LOC_OS07G12640.1) (Os07g0229800)
Leads to: step 4

Step 4: Pantoate--beta-alanine ligase
L-pantoate + b-Ala + ATP → PanK + PPi + AMP
Location: cytosol
Enzyme or catalyst: pantoate--beta-alanine ligase (LOC_OS03G63490.1) (PANC), pantoate-beta-alanine ligase activity (EC 6.3.2.1)
Beta-alanine and L-pantoate are converted to pantothenate by enzymatic activity of pantoate--beta-alanine ligase.
Where:
  b-Ala = beta-alanine zwitterion
  PanK = (R)-pantothenate
Leads on, in another pathway, to: Pantothenate kinase

Genes (10): KPHMT1, KPHMT2, LOC_OS08G16570.1, LOC_Os03g24460, LOC_Os10g40200, Os03g0106400, Os04g0559400, Os05g0558400, Os07g0229800, PANC

Name of the pathway: Pantothenate biosynthesis II
Plant Reactome R-OSA-1119544; GO: pantothenate biosynthetic process (GO:0015940)

Part of: Cofactor biosyntheses

pantothenate biosynthesis II
Developed by Gramene.org